Pathway figure: Co-functioning of 2AP precursor amino acids enhances 2-acetyl-1-pyrroline under salt stress in aromatic rice (Oryza sativa L.) cultivars
Paper: Co-functioning of 2AP precursor amino acids enhances 2-acetyl-1-pyrroline under salt stress in aromatic rice (Oryza sativa L.) cultivars. N. Renuka, et al. Sci Rep. 2022;12:3911. PMC8913698, F8
Text mining of the figure suggests these Homo sapiens genes: PSC, OAT, DAO

Caption: 2AP biosynthetic pathway in aromatic rice under salt stress. P5CS Δ1-Pyrroline-5-carboxylic acid synthetase, OAT Ornithine aminotransferase, ODC Ornithine decarboxylase, DAO Diamine oxidas, P5C Δ1-Pyrroline-5-carboxylic acid, BADH2 Betaine aldehyde dehydrogenase, GABA: γ-Aminobutyric acid. Red up arrow indicates that it has enhanced and reduced indicated by green down arrow.
